Graphical abstract of the model of the activation of IL2RG/JAK/STAT following the overexpression of the ITK-SYK fusion gene
Genome profiling revealed the activation of IL2RG/JAK3/STAT5 in peripheral T-cell lymphoma expressing the ITK-SYK fusion gene. Lei-Lei Zhang, et al. Int J Oncol. 2019 Nov;55(5):1077-1089. PMC6776186, F6

Graphical abstract of the model of the activation of IL2RG/JAK/STAT following the overexpression of the ITK-SYK fusion gene. ITK-SYK overexpression leads to the maximal production of IL-2 and IL-21. The binding of cytokines to IL2RG is increased. The engagement of IL2RG triggers the JAK/STAT signalling pathway. Increased phosphorylated STAT5 expression leads to the promotion of peripheral T-cell lymphoma cell proliferation. ITK-SYK, IL-2-inducible T-cell kinase-spleen tyrosine kinase; JAK, tyrosine-protein kinase JAK; IL, interleukin, IL2RG, interleukin 2 receptor γ.

Automatic matches of the figure's words to Homo sapiens gene names (unchecked): IL2RG, ITK, SYK
